MNXR133353: reaction in the MetaNetX namespace

Reaction: NADH (MNXM10) + 3-Acetylpyridine-adenine dinucleotide (MNXM728473) = Reduced 3-acetylpyridine-adenine dinucleotide (MNXM727847) + NAD(+) (MNXM8)
Not balanced or not checked.
EC numbers: 1.14.13.7 (phenol 2-monooxygenase (NADPH)); 1.17.1.4 (xanthine dehydrogenase)

The same reaction in each source database:
- SABIO-RK 7289: NADH + H+ + 3-Acetylpyridine-adenine dinucleotide = NAD+ + Reduced 3-acetylpyridine-adenine dinucleotide
